KIF11
Organism: Homo sapiens

Complexes listed under this subunit:
KIF11 x2 [PDB; PDB:1yrs, PDB:6tle, PDB:5zo9, PDB:1q0b, PDB:1ii6, PDB:2pg2, PDB:2ieh, PDB:3k5e]